anthocyanidin 3-O-glucoside 2'''-O-xylosyltransferase (A3G2XYLT, UniProt Q9LVW3)

Organism: Arabidopsis thaliana
EC: 2.4.2.51

Reactions catalysed
UDP-D-Xylose + Delphinidin 3-glucoside => Uridine 5'-diphosphate + Hydrogen Ion + Delphinidin 3-sambubioside
Cyanidin 3-glucoside + UDP-D-Xylose => Cyanidin 3-sambubioside + Uridine 5'-diphosphate + Hydrogen Ion
pelargonidin 3-glucoside + UDP-D-Xylose => pelargonidin 3-sambubioside + Uridine 5'-diphosphate + Hydrogen Ion

Function
Anthocyanidin 3-O-glucoside 2'''-O-xylosyltransferase is an enzyme of unknown cellular location that catalyzes 3 reactions in the anthocyanidin sambubioside biosynthesis pathway. It converts delphinidin 3-glucoside into delphinidin 3-sambubioside, cyanidin 3-glucoside into cyanidin 3-sambubioside, and pelargonidin 3-glucoside into pelargonidin-3-sambubioside.